# Tolmetin Drug Metabolism Action Pathway (PW144622)

Organism: Homo sapiens
Category: Drug Action

## Compounds and other labels in the diagram
Tolmetin